N-((3S)-1-azabicyclo(2.2.2)oct-3-yl)-1H-indazole-3-carboxamide hydrochloride
Rattus norvegicus, Comparative Toxicogenomics Database, MeSH C554954

N-((3S)-1-azabicyclo(2.2.2)oct-3-yl)-1H-indazole-3-carboxamide hydrochloride results in increased expression of mRNA:
- Aen, Akr7a3, Aurka, Bax, Ca2, Casp12, Ccnb1, Ccng1, Cdkn1a, Cdkn3, Coq6, Cryl1, Cyp1a1, Cyp1a2, Cyp2c12, Cyp7a1, Dbp, Depdc1, Elmo2, Ephx1, Fabp2, Siral2, Gsta3, Hsd17b2, Iffo2, Jade1, Kif20a, Map1s, Mdm2, Mgmt, Mki67, Mok, Mybl2, Nedd9, Nfe2l2, Nhej1, Nr1d1, Nrg1, Pcp4l1, Per2, Phlda3, Pik3r1, Polr3g, Ppl, Pspc1, Ptrh1, Racgap1, Rad51, Rps27l, Rrm2, RT1-CE5, Slc20a1, Spc24, Srxn1, St6galnac4, Stambpl1, Synpo, Tfe3, Thrsp, Tmem41a, Trim47, Tuba4a, Tubb6, Ugt2b1, Ugt2b7, Vxn, Yipf2 (PMID 28174063)

Effects on cell and tissue processes:
- N-((3S)-1-azabicyclo(2.2.2)oct-3-yl)-1H-indazole-3-carboxamide hydrochloride affects glycogen biosynthetic process, in Liver (PMID 28174063)
- N-((3S)-1-azabicyclo(2.2.2)oct-3-yl)-1H-indazole-3-carboxamide hydrochloride results in increased glycogen biosynthetic process, in Hepatocytes, Cells, Cultured (PMID 28174063)
